Metabolomic Profiling Unravels DNA Adducts in Human Breast That Are Formed from Peroxidase Mediated Activation of Estrogens to Quinone Methides
Metabolomic Profiling Unravels DNA Adducts in Human Breast That Are Formed from Peroxidase Mediated Activation of Estrogens to Quinone Methides. Nilesh W. Gaikwad. PLoS One. 2013;8(6):e65826. PMC3675060, Figure 1

D-Newly proposed pathway of estrogen metabolism that could initiate cancer in human.
